The Vezatin (Vezatin) Family (TC 8.A.134)

Transporter Classification Database family. Class 8: Accessory Factors Involved in Transport; subclass 8.A: Auxiliary transport proteins.

The Vezatin (Vezatin) Family

Vezatin proteins play a pivotal role in the establishment of adherens junctions and their maintenance in adult life. They are required for morphogenesis of the preimplantation embryo, and for the implantation process (Hyenne et al. 2005). Vezatin and myosin VIIa are required for the entry of Listeria into epithelial cells (Sousa et al. 2004).

Key proteins, such as Vezatin, Agrin, Lrp4, and MuSK are required for the formation, subsequent maturation, and long-term stabilization of mammalian neuromuscular synapses. Additional molecules are thought to function selectively during the evolution and stabilization of these synapses. Vezatin, a two TMS protein, is an acetylcholine receptor (AChR)-associated protein, that binds directly to AChRs (Koppel et al. 2019). Vezatin is dispensable for the formation of synapses but plays a later role in the emergence of a topologically complex and branched shape of the synapse, and it stabilizes the AChRs. Neuromuscular synapses in vezatin mutant mice displayed premature signs of deterioration, normally found only during aging. Thus, vezatin has a selective role in the structural elaboration and postnatal maturation of murine neuromuscular synapses (Koppel et al. 2019).